MNXR184374: oleate omega-hydroxylase

Reaction: (9Z)-octadecenoyl-CoA (MNXM1364155) + Reduced flavin (MNXM728242) + O2 (MNXM735438) = (9Z)-18-hydroxyoctadecenoyl-CoA (MNXM145831) + Flavin (MNXM729101) + H2O (WATER)
Not balanced or not checked.
EC numbers: 1.14.14.129 (long-chain acyl-CoA omega-monooxygenase)

The same reaction in each source database:
- ModelSEED rxn42031 (oleate omega-hydroxylase): O2 + cis-octadec-9-enoyl-coa + Reduced flavin = H2O + H+ + Flavin + (9Z)-18-hydroxyoctadec-9-enoyl-CoA
